Carbon metabolism in Corynebacterium striatum
Subsystem of iCstr1116FB23 (BioModels MODEL2304270004), a genome-scale metabolic model of Corynebacterium striatum. It holds 58 reactions and 75 genes.

1. Aldehyde dehydrogenase  formaldehyde  NAD (ALDD1), EC 1.2.1.46
   Formaldehyde + H2O + NAD+ → Formate + 2 H+ + NADH  (default)
   Genes: I6I73_06405 or I6I73_02120
   Rhea 16425, 16426; KEGG R00604; MetaNetX MNXR95732

2. Formate dehydrogenase (FDH), EC 1.2.1.2
   Formate + NAD+ → CO2 + NADH  (default)
   Genes: I6I73_05560 or (I6I73_02900 and I6I73_02905)
   Rhea 15985, 15986; KEGG R00519; MetaNetX MNXR99475

3. Formate-tetrahydrofolate ligase (FTHFLi), EC 6.3.4.3
   ATP + Formate + 5,6,7,8-Tetrahydrofolate → 10-Formyltetrahydrofolate + ADP + Phosphate  (default)
   Genes: I6I73_01405
   Rhea 20221, 20222; KEGG R00943; MetaNetX MNXR99672

4. Methenyltetrahydrofolate cyclohydrolase (MTHFC), EC 1.5.1.15, 3.5.4.9
   H2O + 5,10-Methenyltetrahydrofolate ⇌ 10-Formyltetrahydrofolate + H+  (default)
   Genes: I6I73_01405 or I6I73_05095
   Rhea 23700, 23701; KEGG R01655; MetaNetX MNXR101748

5. Catalase (CAT), EC 1.11.1.21, 1.11.1.6
   2 Hydrogen peroxide → 2 H2O + O2  (default)
   Genes: I6I73_06670
   Rhea 20309, 20310; KEGG R00009; MetaNetX MNXR96455

6. Dihydroxyacetone kinase (DHAK), EC 2.7.1.29
   ATP + Dihydroxyacetone → ADP + Dihydroxyacetone phosphate + H+  (default)
   Genes: I6I73_11195
   Rhea 15773, 15774; KEGG R01011; MetaNetX MNXR97361

7. Fructose-bisphosphate aldolase (FBA), EC 4.1.2.13
   D-Fructose 1,6-bisphosphate ⇌ Dihydroxyacetone phosphate + Glyceraldehyde 3-phosphate  (default)
   Genes: I6I73_09200
   Rhea 14729, 14730; KEGG R01068; MetaNetX MNXR99459

8. Triose-phosphate isomerase (TPI), EC 5.3.1.1
   Dihydroxyacetone phosphate ⇌ Glyceraldehyde 3-phosphate  (default)
   Genes: I6I73_01675
   Rhea 18585, 18586; KEGG R01015; MetaNetX MNXR104918

9. Glyceraldehyde-3-phosphate dehydrogenase (GAPD), EC 1.2.1.12, 1.2.1.59
   Glyceraldehyde 3-phosphate + NAD+ + Phosphate ⇌ 3-Phospho-D-glyceroyl phosphate + H+ + NADH  (default)
   Genes: I6I73_01685 or I6I73_03280
   Rhea 10300, 10301; KEGG R01061; MetaNetX MNXR100040

10. Phosphoglycerate kinase (PGK), EC 2.7.2.3
   3-Phospho-D-glycerate + ATP ⇌ 3-Phospho-D-glyceroyl phosphate + ADP  (default)
   Genes: I6I73_01680
   Rhea 14801, 14802; KEGG R01512; MetaNetX MNXR102538

11. Transaldolase (TALA), EC 2.2.1.2
   Glyceraldehyde 3-phosphate + Sedoheptulose 7-phosphate ⇌ D-Erythrose 4-phosphate + D-Fructose 6-phosphate  (default)
   Genes: I6I73_01650
   Rhea 17053, 17054; KEGG R01827; MetaNetX MNXR104715

12. Transketolase (TKT2), EC 2.2.1.1
   D-Erythrose 4-phosphate + D-Xylulose 5-phosphate ⇌ D-Fructose 6-phosphate + Glyceraldehyde 3-phosphate  (default)
   Genes: I6I73_01645
   Rhea 27626, 27627; KEGG R01830; MetaNetX MNXR104869

13. FORAMD, EC 3.5.1.49
   Formamide + H2O → Formate + Ammonium  (default)
   Rhea 21948, 21949; KEGG R00524; MetaNetX MNXR99615

14. Fumarase (FUM), EC 4.2.1.2
   Fumarate + H2O ⇌ L-Malate  (default)
   Genes: I6I73_03025
   Rhea 12460, 12461; KEGG R01082; MetaNetX MNXR99705

15. Malate dehydrogenase (MDH), EC 1.1.1.299, 1.1.1.37
   L-Malate + NAD+ ⇌ H+ + NADH + Oxaloacetate  (default)
   Genes: I6I73_08205 or I6I73_10645
   Rhea 21432, 21433; KEGG R00342; MetaNetX MNXR101439

16. Aspartate transaminase (ASPTA), EC 2.6.1.1
   2-Oxoglutarate + L-Aspartate ⇌ L-Glutamate + Oxaloacetate  (default)
   Genes: I6I73_09020
   Rhea 21824, 21825; KEGG R00355; MetaNetX MNXR96079

17. L-alanine transaminase (ALATA_L), EC 2.6.1.2
   2-Oxoglutarate + L-Alanine ⇌ L-Glutamate + Pyruvate  (default)
   Genes: I6I73_02805
   Rhea 19453, 19454; KEGG R00258; MetaNetX MNXR95698

18. Glutamate dehydrogenase (NADP) (GLUDy), EC 1.4.1.13, 1.4.1.3, 1.4.1.4
   L-Glutamate + H2O + NADP+ ⇌ 2-Oxoglutarate + H+ + NADPH + Ammonium  (default)
   Genes: I6I73_11925
   Rhea 11612, 11613; KEGG R00248; MetaNetX MNXR100086

19. Isocitrate dehydrogenase (NADP) (ICDHyr), EC 1.1.1.42
   Isocitrate + NADP+ ⇌ 2-Oxoglutarate + CO2 + NADPH  (default)
   Genes: I6I73_04995 or I6I73_04970
   Rhea 19629, 19630; KEGG R00267; MetaNetX MNXR100781

20. Phosphoserine transaminase (PSERT), EC 2.6.1.52
   3-Phosphohydroxypyruvate + L-Glutamate → 2-Oxoglutarate + O-Phospho-L-serine  (default)
   Genes: I6I73_03835
   Rhea 14329, 14330; KEGG R04173; MetaNetX MNXR103225

21. Phosphoserine phosphatase (L-serine) (PSP_L), EC 3.1.3.3
   H2O + O-Phospho-L-serine → Phosphate + L-Serine  (default)
   Genes: I6I73_01545 or (I6I73_07645 and I6I73_06125 and I6I73_10030)
   Rhea 21208, 21209; KEGG R00582; MetaNetX MNXR103260

22. Glycine hydroxymethyltransferase, reversible (GHMT2r), EC 2.1.2.1
   L-Serine + 5,6,7,8-Tetrahydrofolate ⇌ Glycine + H2O + 5,10-Methylenetetrahydrofolate  (default)
   Genes: I6I73_03085
   Rhea 15481, 15482; KEGG R00945; MetaNetX MNXR100142

23. Glycine Cleavage System (GLYCL), EC 1.4.4.2, 1.8.1.4, 2.1.2.10
   Glycine + NAD+ + 5,6,7,8-Tetrahydrofolate → CO2 + 5,10-Methylenetetrahydrofolate + NADH + Ammonium  (default)
   Genes: I6I73_11425 or I6I73_11430 or I6I73_11435 or (I6I73_11425 and I6I73_11435)
   Rhea 27758, 27759; KEGG R01221; MetaNetX MNXR100330

24. Glycine cleavage system, cytosol (GLYCL_2), EC 1.4.4.2, 1.8.1.4, 2.1.2.10
   CO2 + 5,10-Methylenetetrahydrofolate + NADH + Ammonium → Glycine + NAD+ + 5,6,7,8-Tetrahydrofolate  (default)
   Genes: I6I73_11430
   Rhea 27758, 27759; KEGG R01221; MetaNetX MNXR100330

25. Methylenetetrahydrofolate dehydrogenase (NADP) (MTHFD), EC 1.5.1.5
   5,10-Methylenetetrahydrofolate + NADP+ ⇌ 5,10-Methenyltetrahydrofolate + NADPH  (default)
   Genes: I6I73_05095
   Rhea 22812, 22813; KEGG R01220; MetaNetX MNXR101749

26. 5,10-methylenetetrahydrofolate reductase (NADH) (MTHFR2), EC 1.5.1.20
   H+ + 5,10-Methylenetetrahydrofolate + NADH → 5-Methyltetrahydrofolate + NAD+  (default)
   Genes: I6I73_07725
   Rhea 19821, 19822; KEGG R07168; MetaNetX MNXR101751

27. Serine O-acetyltransferase (SERAT), EC 2.3.1.30
   Acetyl-CoA + L-Serine ⇌ O-Acetyl-L-serine + CoA  (default)
   Genes: I6I73_09895
   Rhea 24560, 24561; KEGG R00586; MetaNetX MNXR104275

28. Cysteine synthase (CYSS), EC 2.5.1.47, 2.5.1.65
   O-Acetyl-L-serine + Hydrogen sulfide → Acetate + L-Cysteine  (default)
   Genes: I6I73_09900
   Rhea 14829, 14830; KEGG R00897; MetaNetX MNXR97007

29. Acetate kinase (ACKr), EC 2.7.2.1, 2.7.2.15
   Acetate + ATP ⇌ Acetyl phosphate + ADP  (default)
   Genes: I6I73_09255
   Rhea 11352, 11353; KEGG R00315; MetaNetX MNXR95269

30. Phosphotransacetylase (PTAr), EC 2.3.1.8
   Acetyl-CoA + Phosphate ⇌ Acetyl phosphate + CoA  (default)
   Genes: I6I73_09250
   Rhea 19521, 19522; KEGG R00230; MetaNetX MNXR103319

31. Succinyl-CoA:acetate CoA transferase (SUCOAACTr), EC 2.8.3.18
   Acetate + Succinyl-CoA ⇌ Acetyl-CoA + Succinate  (default)
   Genes: I6I73_09850
   Rhea 35711, 35712; KEGG R10343; MetaNetX MNXR104636

32. Acetyl-CoA C-acetyltransferase (ACACT1r), EC 2.3.1.9
   2 Acetyl-CoA ⇌ Acetoacetyl-CoA + CoA  (default)
   Genes: I6I73_08325 or I6I73_03375 or I6I73_04590
   Rhea 21036, 21037; KEGG R00238; MetaNetX MNXR95194

33. 3-hydroxyacyl-CoA dehydrogenase (acetoacetyl-CoA) (HACD1), EC 1.1.1.35
   Acetoacetyl-CoA + H+ + NADH ⇌ (S)-3-Hydroxybutanoyl-CoA + NAD+  (default)
   Genes: I6I73_08315 or I6I73_03340
   Rhea 30799, 30800; KEGG R01975; MetaNetX MNXR100541

34. 3-hydroxyacyl-CoA dehydratase (3-hydroxybutanoyl-CoA) (ECOAH1), EC 4.2.1.150, 4.2.1.17, 4.2.1.55
   (S)-3-Hydroxybutanoyl-CoA ⇌ Crotonoyl-CoA + H2O  (default)
   Genes: I6I73_08330 or I6I73_03365
   Rhea 26558, 26559; KEGG R03026; MetaNetX MNXR97883

35. 3-hydroxyacyl-CoA dehydrogenase (acetoacetyl-CoA) (HACD1i), EC 1.1.1.35
   (S)-3-Hydroxybutanoyl-CoA + NAD+ → Acetoacetyl-CoA + H+ + NADH  (default)
   Genes: I6I73_08315 or I6I73_03340
   Rhea 30799, 30800; KEGG R01975; MetaNetX MNXR100541

36. Acetyl-CoA carboxylase (ACCOAC), EC 6.4.1.2
   Acetyl-CoA + ATP + Bicarbonate → ADP + H+ + Malonyl CoA + Phosphate  (default)
   Genes: I6I73_04550 or I6I73_04805
   Rhea 11308, 11309; KEGG R00742; MetaNetX MNXR95219

37. Citrate synthase (CS), EC 2.3.3.1, 2.3.3.16, 2.3.3.3
   Acetyl-CoA + H2O + Oxaloacetate → Citrate + CoA + H+  (default)
   Genes: I6I73_03830
   Rhea 16845, 16846; KEGG R00351; MetaNetX MNXR96920

38. Aconitate hydratase (ACONT), EC 4.2.1.3
   Citrate ⇌ Isocitrate  (default)
   Genes: I6I73_01530
   Rhea 10336, 10337; KEGG R01324; MetaNetX MNXR95384

39. Succinyl-CoA synthetase (ADP-forming) (SUCOAS), EC 6.2.1.5
   ATP + CoA + Succinate ⇌ ADP + Phosphate + Succinyl-CoA  (default)
   Genes: I6I73_09850 or (I6I73_07785 and I6I73_07790)
   Rhea 17661, 17662; KEGG R00405; MetaNetX MNXR104635

40. Succinyl-coA reductase (NADPH) (SSCOARy), EC 1.2.1.76
   H+ + NADPH + Succinyl-CoA ⇌ CoA + NADP+ + Succinic semialdehyde  (default)
   Genes: I6I73_08075
   Rhea 26450, 26451; KEGG R09280; MetaNetX MNXR104542

41. L-serine deaminase (SERD_L), EC 4.3.1.15, 4.3.1.17, 4.3.1.19
   L-Serine → Ammonium + Pyruvate  (default)
   Genes: I6I73_00265 or I6I73_00755
   Rhea 19169, 19170; KEGG R00220, R00223; MetaNetX MNXR104339

42. Pyruvate carboxylase (PC), EC 6.4.1.1
   ATP + Bicarbonate + Pyruvate → ADP + H+ + Oxaloacetate + Phosphate  (default)
   Genes: I6I73_04815
   Rhea 20844, 20845; KEGG R00344; MetaNetX MNXR102391

43. Pyruvate dehydrogenase (PDH), EC 1.2.1.51, 1.2.4.1, 1.8.1.4, 2.3.1.12
   CoA + NAD+ + Pyruvate → Acetyl-CoA + CO2 + NADH  (default)
   Genes: (I6I73_11260 and I6I73_11445) or (I6I73_06365 and I6I73_11260 and I6I73_11445)
   Rhea 28042, 28043; KEGG R00209; MetaNetX MNXR102425

44. Glycolate oxidase (GLYCTO1), EC 1.1.3.15
   Glycolate + O2 → Glyoxylate + Hydrogen peroxide  (default)
   Genes: I6I73_02640
   Rhea 25311, 25312; KEGG R00475; MetaNetX MNXR100338

45. Gluconokinase (GNKr), EC 2.7.1.12
   ATP + D-Gluconate ⇌ 6-Phospho-D-gluconate + ADP + H+  (default)
   Rhea 19433, 19434; KEGG R01737; MetaNetX MNXR100390

46. Phosphogluconate dehydrogenase (GND), EC 1.1.1.351, 1.1.1.44
   6-Phospho-D-gluconate + NADP+ → CO2 + NADPH + D-Ribulose 5-phosphate  (default)
   Genes: I6I73_01250
   Rhea 10116, 10117; KEGG R01528; MetaNetX MNXR100389

47. Ribulose 5-phosphate 3-epimerase (RPE), EC 5.1.3.1
   D-Ribulose 5-phosphate ⇌ D-Xylulose 5-phosphate  (default)
   Genes: I6I73_01735
   Rhea 13677, 13678; KEGG R01529; MetaNetX MNXR104083

48. Hydroxypyruvate reductase (NADH) (HPYRRx), EC 1.1.1.26, 1.1.1.29, 1.1.1.81
   H+ + Hydroxypyruvate + NADH → (R)-Glycerate + NAD+  (default)
   Genes: I6I73_10755
   Rhea 17905, 17906; KEGG R01388; MetaNetX MNXR100325

49. Glycerate kinase (GLYCK), EC 2.7.1.31
   ATP + (R)-Glycerate → 3-Phospho-D-glycerate + ADP + H+  (default)
   Genes: I6I73_11920
   Rhea 23516, 23517; KEGG R01514; MetaNetX MNXR100328

50. Phosphoglycerate dehydrogenase (PGCD), EC 1.1.1.95
   3-Phospho-D-glycerate + NAD+ → 3-Phosphohydroxypyruvate + H+ + NADH  (default)
   Genes: I6I73_10755 or I6I73_02030
   Rhea 12641, 12642; KEGG R01513; MetaNetX MNXR102527

51. Phosphoglycerate mutase (PGM), EC 5.4.2.1, 5.4.2.11, 5.4.2.12
   D-Glycerate 2-phosphate ⇌ 3-Phospho-D-glycerate  (default)
   Genes: I6I73_08710 or I6I73_10795 or I6I73_06030 or I6I73_06170
   Rhea 15901, 15902; KEGG R01518; MetaNetX MNXR102547

52. Glycerate kinase (GLYCK2), EC 2.7.1.165, 2.7.1.31
   ATP + (R)-Glycerate → D-Glycerate 2-phosphate + ADP + H+  (default)
   Genes: I6I73_11920
   Rhea 27377, 27378; KEGG R08572; MetaNetX MNXR100329

53. Enolase (ENO), EC 4.2.1.11
   D-Glycerate 2-phosphate ⇌ H2O + Phosphoenolpyruvate  (default)
   Genes: I6I73_03165
   Rhea 10164, 10165; KEGG R00658; MetaNetX MNXR97932

54. Phosphoenolpyruvate carboxylase (PPC), EC 4.1.1.31
   CO2 + H2O + Phosphoenolpyruvate → H+ + Oxaloacetate + Phosphate  (default)
   Genes: I6I73_05020
   Rhea 23072, 23073; KEGG R00345; MetaNetX MNXR103096

55. Pyruvate kinase (PYK), EC 2.7.1.40
   ADP + H+ + Phosphoenolpyruvate → ATP + Pyruvate  (default)
   Genes: I6I73_11895
   Rhea 18157, 18158; KEGG R00200; MetaNetX MNXR103371

56. Propanoyl-CoA:NADP+ 2-oxidoreductase (PCNO), EC 1.3.1.-, 1.3.1.84
   NADP+ + Propanoyl-CoA ⇌ H+ + NADPH + Propenoyl-CoA  (default)
   Genes: I6I73_08385
   Rhea 26454, 26455; KEGG R00919; MetaNetX MNXR102415

57. 6-phosphogluconolactonase (PGL), EC 3.1.1.31
   6-phospho-D-glucono-1,5-lactone + H2O → 6-Phospho-D-gluconate + H+  (default)
   Genes: I6I73_01665
   Rhea 12556, 12557; KEGG R02035; MetaNetX MNXR102539

58. Propionyl-CoA carboxylase (PPCOAC), EC 6.4.1.3
   ATP + Bicarbonate + Propanoyl-CoA → ADP + H+ + (S)-Methylmalonyl-CoA + Phosphate  (default)
   Genes: I6I73_04760 and I6I73_04805
   Rhea 23720, 23721; KEGG R01859; MetaNetX MNXR103100